Antigen peptide transporter 1 (gene TAP1, UniProt Q03518, HMDBP10764, locus 6p21.3); also called APT1, ATP-binding cassette sub-family B member 2, PSF-1, Peptide supply factor 1, Peptide transporter PSF1, Peptide transporter TAP1, Peptide transporter involved in antigen processing 1, Really interesting new gene 4 protein

Organism: Homo sapiens
Type: transporter
EC: 7.4.2.14
Location: Endoplasmic reticulum membrane; Multi-pass membrane protein
General function: Involved in ATP binding
Specific function: Involved in the transport of antigens from the cytoplasm to the endoplasmic reticulum for association with MHC class I molecules. Also acts as a molecular scaffold for the final stage of MHC class I folding, namely the binding of peptide. Nascent MHC class I molecules associate with TAP via tapasin. Inhibited by the covalent attachment of herpes simplex virus ICP47 protein, which blocks the peptide-binding site of TAP. Inhibited by human cytomegalovirus US6 glycoprotein, which binds to the lumenal side of the TAP complex and inhibits peptide translocation by specifically blocking ATP-binding to TAP1 and prevents the conformational rearrangement of TAP induced by peptide binding. Inhibited by human adenovirus E3-19K glycoprotein, which binds the TAP complex and acts as a tapasin inhibitor, preventing MHC class I/TAP association. Expression of TAP1 is down-regulated by human Epstein-Barr virus vIL-10 protein, thereby affecting the transport of peptides into the endoplasmic reticulum and subsequent peptide loading by MHC class I molecules
Domains: ABC_tran (PF00005), ABC_membrane (PF00664)

Associated metabolites:
Adenosine triphosphate; Lapatinib (PMID 18829547)

Gene Ontology:
Component: membrane; membrane part; cell part; intrinsic to membrane; integral to membrane
Function: hydrolase activity, acting on acid anhydrides, in phosphorus-containing anhydrides; pyrophosphatase activity; nucleoside-triphosphatase activity; transmembrane transporter activity; atpase activity; active transmembrane transporter activity; primary active transmembrane transporter activity; p-p-bond-hydrolysis-driven transmembrane transporter activity; atpase activity, coupled to transmembrane movement of substances; peptide transporter activity; adenyl nucleotide binding; hydrolase activity; catalytic activity; nucleotide binding; binding; nucleoside binding; purine nucleoside binding; adenyl ribonucleotide binding; atp binding; hydrolase activity, acting on acid anhydrides; transporter activity; substrate-specific transporter activity
Process: peptide transport; transmembrane transport; transport; establishment of localization

References:
PMID 14574404, PMID 15489334, PMID 8568858, PMID 15488952, PMID 2259383, PMID 1453454, PMID 8248212, PMID 2259384, PMID 8168860, PMID 1946428, PMID 8670825, PMID 8955196, PMID 9310490, PMID 9175839, PMID 10074494, PMID 10227971, PMID 11157746, PMID 19201886, PMID 11532960, PMID 1570316, PMID 8640228, PMID 11250043, PMID 12878362